Possible Homo sapiens genes, matched automatically to the figure's text: AKT3, PIK3CD, PIK3R3, AKT1, RPS6KB1, PIK3CG, PIK3CB, PIK3CA, AKT2, MTOR, RPS6KB2, PIK3R6, PIK3R4, PIK3R5

Caption: PI3K/Akt/mTOR has been considered as a central regulatory pathway of protein translation in the regulation of cell proliferation, growth, differentiation, migration and survival. During hormonal stimulation, the mTOR can be activated through phosphorylation by upstream pathways, such as PI3K and Akt. After BM-MSCs transplantation, MSCs secrete cytokines to activate PI3K/Akt/mTOR pathway, and as downstream effective molecule, mTOR specifically phosphorylates ribosomal protein p70s6k, and then p70s6k promote myocardial glucose metabolism, protein synthesis and then to improve cardiac function.
Paper: Bone Marrow Mesenchymal Stem Cells (BM-MSCs) Improve Heart Function in Swine Myocardial Infarction Model through Paracrine Effects. Min Cai, et al. Sci Rep. 2016;6:28250. PMC4913323, Figure 7
Pathway figure: Bone Marrow Mesenchymal Stem Cells (BM-MSCs) Improve Heart Function in Swine Myocardial Infarction Model through Paracrine Effects
